mycothiol (oxidized - dimer) (cpd15999) in ModelSEED biochemistry

formula C34H58N4O24S, charge 0, mass 938.0

BiGG mssg

Formed in:
- Oxidized glutathione + 2 mycothiol (reduced) <=> 2 GSH + mycothiol (oxidized - dimer) (rxn10794)
- NADP + 2 mycothiol (reduced) <=> NADPH + H+ + mycothiol (oxidized - dimer) (rxn10814)